Organism: Homo sapiens

Regulation collected from pathway and interaction resources:
- ATR (Serine/threonine-protein kinase ATR) acts on [this gene product] [SPIKE; PMID 18077418]
- Signalling regulators without a cited paper, each acts on [this gene product]: CHEK1 [HPRD, PhosphoSite, iPTMnet]
- AR (Androgen receptor) regulates transcription of [this gene product] [HTRIdb; PMID 20610535]
- hsa-miR-373-3p targets the mRNA of [this gene product] [miRecords; PMID 15685193]
- Phosphorylation at Ser1320 by CHEK1 [HPRD, PhosphoSite]
- Binding partners, no direction known: SMAD2 [HPRD, SPIKE; PMID 15231748]; SMAD9 [HPRD, SPIKE; PMID 15231748]; SMARCA5 [HINT, HPRD, IntAct, SPIKE; PMID 10655480, 10747848, 11980720, 12374985, 35271311, 10880450, 17145710]

Intercellular roles and location: intracellular, receptor

Target: BAZ1A
Identifier: Q9NRL2
Protein name: Bromodomain adjacent to zinc finger domain protein 1A